Organism: Mus musculus
Source: TRRUST v2
Content: regulatory links found by sentence-based text mining and checked by hand

Repressed targets (2):
- Cidea (cell death-inducing DNA fragmentation factor, alpha subunit-like effector A): PMID 18794372
- Ucp1 (uncoupling protein 1 (mitochondrial, proton carrier)): PMID 18195045, 16227589

Targets, direction not stated (1):
- Pou5f1 (POU domain, class 5, transcription factor 1): PMID 24489122

Transcription factor: Nrip1 (nuclear receptor interacting protein 1)
